Myo1c (MGI:MGI:106612)
GO-CAM causal activity model. Organism: Mus musculus.

Annotated activities:
- Myo1c acts causally upstream of or within positive regulation of cellular response to insulin stimulus [PMID 12490950]
- Myo1c acts causally upstream of or within cellular response to type II interferon [PMID 19144319]
- Myo1c acts causally upstream of or within vesicle transport along actin filament [PMID 12490950]
- Myo1c acts causally upstream of or within positive regulation of protein targeting to membrane [PMID 12490950]
- Myo1c has protein binding; input Mycbp2 [PMID 15976448]
Other statements:
- Myo1c (located in brush border) [PMID 15758024]
- Myo1c (located in cytoplasmic vesicle membrane) [PMID 12490950]
- Myo1c (located in phagocytic vesicle) [PMID 19144319]
- Myo1c (located in plasma membrane) [PMID 12490950]
- Myo1c (located in stereocilium (part of cochlear inner hair cell; part of organ of Corti)) [PMID 17050716]
- Myo1c (located in stereocilium (part of cochlear outer hair cell; part of organ of Corti)) [PMID 17050716]